One subsystem of iAF987, a genome-scale metabolic model of Geobacter metallireducens GS-15: 60 reactions and 38 genes.

- NAD+ + UDPgalacturonate <-> 2 H+ + NADH + UDP-D-glucuronate in the cytosol. UDP-galacturonate 4-epimerase, encoded by uge [Gmet_2330]. MetaNetX MNXR100147.
- NAD+ + UDP-D-glucuronate -> CO2 + NADH + UDP-4-keto-pyranose in the cytosol. UDP-glucuronate C-4'' decarboxylase (EC 1.1.1.305), encoded by arnA [Gmet_0883]. Rhea 24703, 24705; KEGG R07658; MetaNetX MNXR105064.
- L-Glutamate + UDP-4-keto-pyranose <-> 2-Oxoglutarate + Uridine 5''-diphospho-{beta}-4-deoxy-4-amino-L-arabinose in the cytosol. UDP-4''-ketopentose:UDP-4-amino-4-deoxy-L-arabinose aminotransferase (EC 2.6.1.87), encoded by arnB [Gmet_0886]. Rhea 24712, 24710; KEGG R07659; MetaNetX MNXR105074.
- L-Glutamate + UDP-2-acetamido-2-deoxy-alpha-D-ribo-hexopyranos-3-ulose <-> 2-Oxoglutarate + UDP-2-N-acetylglucose-2,3-diamine in the cytosol. UDP-2-acetamido-2-deoxy-alpha-D-ribo-hexopyranos-3-ulose 3-aminotransferase, encoded by gnnB [Gmet_2351]. MetaNetX MNXR105019.
- (R)-3-Hydroxytetradecanoyl-[acyl-carrier protein] + UDP-2-N-acetylglucose-2,3-diamine <-> Acyl carrier protein + H+ + UDP-3-N-(3-hydroxytetradecanoyl)-2-N-acetylglucosediamine in the cytosol. UDP-2-N-acetylglucose-2,3-diamine acyltransferase, encoded by lpxA-1 [Gmet_2353] or lpxA-2 [Gmet_2567]. MetaNetX MNXR105029.
- (R)-3-Hydroxytetradecanoyl-[acyl-carrier protein] + UDP-N-acetyl-D-glucosamine <-> Acyl carrier protein + UDP-3-O-(3-hydroxytetradecanoyl)-N-acetylglucosamine in the cytosol. UDP-N-acetylglucosamine acyltransferase (EC 2.3.1.129), encoded by lpxA-1 [Gmet_2353] or lpxA-2 [Gmet_2567]. KEGG R04567; MetaNetX MNXR105028.
- H2O + UDP-3-O-(3-hydroxytetradecanoyl)-N-acetylglucosamine -> Acetate + UDP-3-O-(3-hydroxytetradecanoyl)-D-glucosamine in the cytosol. UDP-3-O-acetylglucosamine deacetylase (EC 3.5.1.108), encoded by lpxC [Gmet_2607]. Rhea 25212, 25209; KEGG R04587; MetaNetX MNXR105110.
- (R)-3-Hydroxytetradecanoyl-[acyl-carrier protein] + UDP-3-O-(3-hydroxytetradecanoyl)-D-glucosamine -> Acyl carrier protein + H+ + UDP-2,3-bis(3-hydroxytetradecanoyl)glucosamine in the cytosol. UDP-3-O-(3-hydroxymyristoyl)glucosamine acyltransferase (EC 2.3.1.191), encoded by lpxD [Gmet_2355]. KEGG R04550; MetaNetX MNXR105007.
- 2,3-Bis(3-hydroxytetradecanoyl)-beta-D-glucosaminyl 1-phosphate + UDP-2,3-bis(3-hydroxytetradecanoyl)glucosamine -> H+ + Lipid A Disaccharide + UDP in the cytosol. Lipid A disaccaride synthase (EC 2.4.1.182), encoded by lpxB [Gmet_2350]. Rhea 22668, 22669; KEGG R04606; MetaNetX MNXR101119.
- ATP + Lipid A Disaccharide -> ADP + H+ + 2,3,2'3'-Tetrakis(beta-hydroxymyristoyl)-D-glucosaminyl-1,6-beta-D-glucosamine 1,4'-bisphosphate in the cytosol. Tetraacyldisaccharide 4'kinase (EC 2.7.1.130), encoded by lpxK [Gmet_2347]. Rhea 20702, 20701; KEGG R04657; MetaNetX MNXR104762.
- CMP-3-deoxy-D-manno-octulosonate + 2,3,2'3'-Tetrakis(beta-hydroxymyristoyl)-D-glucosaminyl-1,6-beta-D-glucosamine 1,4'-bisphosphate -> CMP + H+ + KDO-lipid IV(A) in the cytosol. 3-deoxy-D-manno-octulosonic acid transferase (EC 2.4.99.12), encoded by kdtA [Gmet_2348]. Rhea 28067, 28068; KEGG R04658; MetaNetX MNXR101683.
- CMP-3-deoxy-D-manno-octulosonate + KDO-lipid IV(A) -> CMP + H+ + KDO(2)-lipid IV(A) in the cytosol. 3-deoxy-D-manno-octulosonic acid transferase (EC 2.4.99.13), encoded by kdtA [Gmet_2348]. Rhea 28063, 28062; KEGG R05074, R06285; MetaNetX MNXR101684.
- Dodecanoyl-ACP (n-C12:0ACP) + KDO(2)-lipid IV(A) -> Acyl carrier protein + KDO(2)-lipid IV(A) with laurate in the cytosol. Endotoxin Synthesis (lauroyl transferase) (EC 2.3.1.241), encoded by Gmet_0091. MetaNetX MNXR97899.
- KDO(2)-lipid IV(A) with laurate + Myristoyl-ACP (n-C14:0ACP) -> Acyl carrier protein + KDO(2)-lipid (A) in the cytosol. Endotoxin Synthesis (myristoyl transferase) (EC 2.3.1.243), no gene assigned. MetaNetX MNXR97901.
- ADP-L-glycero-D-manno-heptose + KDO(2)-lipid (A) -> ADP + H+ + Heptosyl-kdo2-lipidA in the cytosol. Heptosyltransferase I (LPS core synthesis) (EC 2.4), encoded by Gmet_2331. Rhea 28404, 28405; MetaNetX MNXR100602.
- ADP-L-glycero-D-manno-heptose + Heptosyl-kdo2-lipidA -> ADP + H+ + Heptosyl-heptosyl-kdo2-lipidA in the cytosol. Heptosyltransferase II (LPS core synthesis) (EC 2), encoded by Gmet_2345. Rhea 28539, 28540; MetaNetX MNXR100604.
- Heptosyl-heptosyl-kdo2-lipidA + UDPglucose -> Glucosyl-heptosyl-heptosyl-kdo2-lipidA + H+ + UDP in the cytosol. Glucosyltransferase (LPS core synthesis) (glucosyl-(1->4Hep1)-heptosyl-(1->3)-heptosyl-(1->5)-kdo2-lipidA), encoded by Gmet_2344. MetaNetX MNXR143140.
- ADP-L-glycero-D-manno-heptose + Glucosyl-heptosyl-heptosyl-kdo2-lipidA -> ADP + H+ + Heptosyl-glucosyl-heptosyl-heptosyl-kdo2-lipidA in the cytosol. Heptosyltransferase (LPS core synthesis) (heptosyl-(1->3Hep2)-glucosyl-(1->4Hep1)-heptosyl-(1->3)-heptosyl-(1->5)-kdo2-lipidA), encoded by Gmet_2341. MetaNetX MNXR100608.
- ATP [cytosol] + H2O [cytosol] + Heptosyl-glucosyl-heptosyl-heptosyl-kdo2-lipidA [cytosol] -> ADP [cytosol] + H+ [cytosol] + Heptosyl-glucosyl-heptosyl-heptosyl-kdo2-lipidA [periplasm] + Phosphate [cytosol]. Geobacter metallireucens modelified lipid A transport via ABC system (periplasm), encoded by msbA [Gmet_2349]. MetaNetX MNXR100373.
- Heptosyl-glucosyl-heptosyl-heptosyl-kdo2-lipidA + Undecaprenyl phosphate-4-amino-4-deoxy-L-arabinose -> 4-Amino-4-deoxy-L-arabinose modified core oligosaccharide lipid A (G. metallireducens, variant 1) + Undecaprenyl phosphate in the periplasm. 4-amino-4-deoxy-L-arabinotransferase (LPS lipid A modification, periplasmic face of membrane)), encoded by arnT [Gmet_0887]. MetaNetX MNXR100952.
- ATP [cytosol] + 4-Amino-4-deoxy-L-arabinose modified core oligosaccharide lipid A (G. metallireducens, variant 1) [periplasm] + H2O [cytosol] -> ADP [cytosol] + 4-Amino-4-deoxy-L-arabinose modified core oligosaccharide lipid A (G. metallireducens, variant 1) [extracellular space] + H+ [cytosol] + Phosphate [cytosol]. G. metallireducens core lipid A transport via ABC system (periplasm to extracellular), encoded by lptA [Gmet_1281] and lptB [Gmet_1282] and lptC [Gmet_1280] and lptD [Gmet_2474] and lptE [Gmet_2299] and lptF [Gmet_1249] and lptG [Gmet_1248]. MetaNetX MNXR100374.
- 4-Amino-4-deoxy-L-arabinose modified core oligosaccharide lipid A (G. metallireducens, variant 1) + H2O -> 3-hydroxy tetradecanoate (n-C14:0) + 4-Amino-4-deoxy-L-arabinose modified core oligosaccharide lipid B (G. metallireducens, variant 1) + H+ in the extracellular space. Geobacter metallireducens Lipid A (variant 1) 3-O-deacetylase (n-C14:0) (extracellular membrane), encoded by Gmet_1704. MetaNetX MNXR100372.
- Undecaprenyl phosphate [periplasm] -> Undecaprenyl phosphate [cytosol]. Undecaprenyl phosphate transport (cytoplasm to periplasm), no gene assigned. MetaNetX MNXR105045.
- Undecaprenyl phosphate + Uridine 5''-diphospho-{beta}-4-deoxy-4-formamido-L-arabinose -> Undecaprenyl phosphate-4-amino-4-formyl-L-arabinose + UDP in the cytosol. Undecaprenyl phosphate-L-Ara4FN transferase, encoded by arnC [Gmet_0885]. MetaNetX MNXR105133.
- H2O + Undecaprenyl phosphate-4-amino-4-formyl-L-arabinose -> Formate + Undecaprenyl phosphate-4-amino-4-deoxy-L-arabinose in the cytosol. Undecaprenyl phosphate-L-Ara4FN formylase, encoded by arnD [Gmet_0882]. MetaNetX MNXR105132.
- Undecaprenyl phosphate-4-amino-4-deoxy-L-arabinose [cytosol] -> Undecaprenyl phosphate-4-amino-4-deoxy-L-arabinose [periplasm]. Transport (cytoplasm to periplasm), no gene assigned. MetaNetX MNXR105114.
- Heptosyl-glucosyl-heptosyl-heptosyl-kdo2-lipidA (glucosediamine) + Undecaprenyl phosphate-4-amino-4-deoxy-L-arabinose -> 4-Amino-4-deoxy-L-arabinose modified core oligosaccharide lipid A (G. metallireducens, variant 2) + Undecaprenyl phosphate in the periplasm. 4-amino-4-deoxy-L-arabinotransferase (LPS lipid A modification, periplasmic face of membrane)), encoded by arnT [Gmet_0887]. MetaNetX MNXR100953.
- ATP [cytosol] + 4-Amino-4-deoxy-L-arabinose modified core oligosaccharide lipid A (G. metallireducens, variant 2) [periplasm] + H2O [cytosol] -> ADP [cytosol] + 4-Amino-4-deoxy-L-arabinose modified core oligosaccharide lipid A (G. metallireducens, variant 2) [extracellular space] + H+ [cytosol] + Phosphate [cytosol]. G. metallireducens core lipid A transport via ABC system (periplasm to extracellular), encoded by lptA [Gmet_1281] and lptB [Gmet_1282] and lptC [Gmet_1280] and lptD [Gmet_2474] and lptE [Gmet_2299] and lptF [Gmet_1249] and lptG [Gmet_1248]. MetaNetX MNXR100376.
- ATP [cytosol] + H2O [cytosol] + KDO(2)-lipid (A) [cytosol] -> ADP [cytosol] + H+ [cytosol] + KDO(2)-lipid (A) [periplasm] + Phosphate [cytosol]. Lipid A transport via ABC system (periplasm), encoded by msbA [Gmet_2349]. Rhea 35251, 35254; MetaNetX MNXR101082.
- ATP [cytosol] + H2O [cytosol] + KDO(2)-lipid (A) [periplasm] -> ADP [cytosol] + H+ [cytosol] + KDO(2)-lipid (A) [extracellular space] + Phosphate [cytosol]. Lipid A transport via ABC system (periplasm to extracellular), encoded by lptA [Gmet_1281] and lptB [Gmet_1282] and lptC [Gmet_1280] and lptD [Gmet_2474] and lptE [Gmet_2299] and lptF [Gmet_1249] and lptG [Gmet_1248]. MetaNetX MNXR101083.
- H2O + KDO(2)-lipid (A) -> 3-hydroxy tetradecanoate (n-C14:0) + H+ + KDO(2)-lipid (B) in the extracellular space. Lipid A 3-O-deacetylase (n-C14:0) (extracellular membrane), encoded by Gmet_1704. MetaNetX MNXR101076.
- ATP [cytosol] + H2O [cytosol] + KDO(2)-lipid IV(A) [cytosol] -> ADP [cytosol] + H+ [cytosol] + KDO(2)-lipid IV(A) [periplasm] + Phosphate [cytosol]. KDO(2)-lipid IV A transport via ABC system (periplasm), encoded by msbA [Gmet_2349]. Rhea 35248, 35249; MetaNetX MNXR100899.
- ATP [cytosol] + H2O [cytosol] + KDO(2)-lipid IV(A) [periplasm] -> ADP [cytosol] + H+ [cytosol] + KDO(2)-lipid IV(A) [extracellular space] + Phosphate [cytosol]. KDO(2)-lipid IV A transport via ABC system (periplasm to extracellular), encoded by lptA [Gmet_1281] and lptB [Gmet_1282] and lptC [Gmet_1280] and lptD [Gmet_2474] and lptE [Gmet_2299] and lptF [Gmet_1249] and lptG [Gmet_1248]. MetaNetX MNXR100900.
- H2O + KDO(2)-lipid IV(A) -> 3-hydroxy tetradecanoate (n-C14:0) + H+ + KDO(2)-lipid IV(B) in the extracellular space. KDO(2)-Lipid IV(A) 3-O-deacetylase (n-C14:0) (extracellular membrane), encoded by Gmet_1704. MetaNetX MNXR100898.
- H2O + UDP-2,3-bis(3-hydroxytetradecanoyl)glucosamine -> 2 H+ + 2,3-Bis(3-hydroxytetradecanoyl)-beta-D-glucosaminyl 1-phosphate + UMP in the cytosol. UDP-sugar hydrolase (EC 3.6.1.54), encoded by lpxH [Gmet_2776]. Rhea 25216, 25215; KEGG R04549; MetaNetX MNXR105170.
- H2O + UDP-3-N-(3-hydroxytetradecanoyl)-2-N-acetylglucosediamine -> Acetate + UDP-3-N-(3-hydroxytetradecanoyl)-glucose-2,3-diamine in the cytosol. UDP-3-N-2-N-acetylglucosediamine deacetylase, encoded by lpxC [Gmet_2607]. MetaNetX MNXR105111.
- (R)-3-Hydroxytetradecanoyl-[acyl-carrier protein] + UDP-3-N-(3-hydroxytetradecanoyl)-glucose-2,3-diamine -> Acyl carrier protein + H+ + UDP-2,3-bis(3-hydroxytetradecanoyl)glucosediamine in the cytosol. UDP-3-N-(3-hydroxymyristoyl)glucosediamine 2-N-acyltransferase, encoded by lpxD [Gmet_2355]. MetaNetX MNXR105008.
- 2,3-Bis(3-hydroxytetradecanoyl)-beta-D-glucosediamine 1-phosphate + UDP-2,3-bis(3-hydroxytetradecanoyl)glucosediamine -> H+ + Lipid A Disaccharide (glucosediaminyl) + UDP in the cytosol. Lipid A disaccaride synthase (glucosediaminyl), encoded by lpxB [Gmet_2350]. MetaNetX MNXR101120.
- ATP + Lipid A Disaccharide (glucosediaminyl) -> ADP + H+ + 2,3,2'3'-Tetrakis(beta-hydroxymyristoyl)-D-glucosaminyl-1,6-beta-D-glucosediaminyl 1,4'-bisphosphate in the cytosol. Tetraacyldisaccharide 4'kinase (glucosediaminyl), encoded by lpxK [Gmet_2347]. MetaNetX MNXR104763.
- CMP-3-deoxy-D-manno-octulosonate + 2,3,2'3'-Tetrakis(beta-hydroxymyristoyl)-D-glucosaminyl-1,6-beta-D-glucosediaminyl 1,4'-bisphosphate -> CMP + H+ + KDO-lipid IV(A) (glucosediaminyl) in the cytosol. 3-deoxy-D-manno-octulosonic acid transferase (glucosediaminyl), encoded by kdtA [Gmet_2348]. MetaNetX MNXR101687.
- CMP-3-deoxy-D-manno-octulosonate + KDO-lipid IV(A) (glucosediaminyl) -> CMP + H+ + KDO(2)-lipid IV(A) (glucosediaminyl) in the cytosol. 3-deoxy-D-manno-octulosonic acid transferase (glucosediaminyl), encoded by kdtA [Gmet_2348]. MetaNetX MNXR101685.
- Dodecanoyl-ACP (n-C12:0ACP) + KDO(2)-lipid IV(A) (glucosediaminyl) -> Acyl carrier protein + KDO(2)-lipid IV(A) with laurate (glucosediaminyl) in the cytosol. Endotoxin Synthesis (lauroyl transferase) (glucosediaminyl), encoded by Gmet_0091. MetaNetX MNXR97900.
- KDO(2)-lipid IV(A) with laurate (glucosediaminyl) + Myristoyl-ACP (n-C14:0ACP) -> Acyl carrier protein + KDO(2)-lipid (A) (glucosediaminyl) in the cytosol. Endotoxin Synthesis (myristoyl transferase) (glucosediaminyl), no gene assigned. MetaNetX MNXR97902.
- ADP-L-glycero-D-manno-heptose + KDO(2)-lipid (A) (glucosediaminyl) -> ADP + H+ + Heptosyl-kdo2-lipidA (glucosediaminyl) in the cytosol. Heptosyltransferase I (LPS core synthesis) (glucosediaminyl), encoded by Gmet_2331. MetaNetX MNXR100603.
- ADP-L-glycero-D-manno-heptose + Heptosyl-kdo2-lipidA (glucosediaminyl) -> ADP + H+ + Heptosyl-heptosyl-kdo2-lipidA (glucosediaminyl) in the cytosol. Heptosyltransferase II (LPS core synthesis) (glucosediaminyl), encoded by Gmet_2345. MetaNetX MNXR100605.
- Heptosyl-heptosyl-kdo2-lipidA (glucosediaminyl) + UDPglucose -> Glucosyl-heptosyl-heptosyl-kdo2-lipidA (glucosediamine) + H+ + UDP in the cytosol. Glucosyltransferase (LPS core synthesis) (glucosediamine) (glucosyl-(1->4Hep1)-heptosyl-(1->3)-heptosyl-(1->5)-kdo2-lipidA), encoded by Gmet_2344. MetaNetX MNXR143141.
- ADP-L-glycero-D-manno-heptose + Glucosyl-heptosyl-heptosyl-kdo2-lipidA (glucosediamine) -> ADP + H+ + Heptosyl-glucosyl-heptosyl-heptosyl-kdo2-lipidA (glucosediamine) in the cytosol. Heptosyltransferase (LPS core synthesis) (glucosediamine) (heptosyl-(1->3Hep2)-glucosyl-(1->4Hep1)-heptosyl-(1->3)-heptosyl-(1->5)-kdo2-lipidA), encoded by Gmet_2341. MetaNetX MNXR100609.
- ATP [cytosol] + H2O [cytosol] + Heptosyl-glucosyl-heptosyl-heptosyl-kdo2-lipidA (glucosediamine) [cytosol] -> ADP [cytosol] + H+ [cytosol] + Heptosyl-glucosyl-heptosyl-heptosyl-kdo2-lipidA (glucosediamine) [periplasm] + Phosphate [cytosol]. Geobacter metallireucens modelified lipid A transport via ABC system (periplasm), encoded by msbA [Gmet_2349]. MetaNetX MNXR100375.
- H2O + UDP-2,3-bis(3-hydroxytetradecanoyl)glucosediamine -> 2 H+ + 2,3-Bis(3-hydroxytetradecanoyl)-beta-D-glucosediamine 1-phosphate + UMP in the cytosol. UDP-N-2,N-3-di-(3-hydroxyacyl)glucosediamine pyrophosphatase, encoded by lpxH [Gmet_2776]. MetaNetX MNXR105171.
- 10-Formyltetrahydrofolate + Uridine 5''-diphospho-{beta}-4-deoxy-4-amino-L-arabinose -> H+ + 5,6,7,8-Tetrahydrofolate + Uridine 5''-diphospho-{beta}-4-deoxy-4-formamido-L-arabinose in the cytosol. UDP-L-Ara4N formyltransferase (EC 2.1.2.13), encoded by arnG [Gmet_0884]. Rhea 24708, 24706; KEGG R07660; MetaNetX MNXR105113.
- H+ + UDP-D-glucuronate -> CO2 + UDP-D-xylose in the cytosol. UDP-D-glucuronate decarboxylase (EC 4.1.1.35), encoded by uxs [Gmet_1431]. Rhea 23916, 23919; KEGG R01384; MetaNetX MNXR105068.
- D-Arabinose 5-phosphate + H2O + Phosphoenolpyruvate -> 3-Deoxy-D-manno-octulosonate 8-phosphate + Phosphate in the cytosol. 3-deoxy -D-manno-octulosonic -acid 8-phosphate synthase (EC 2.5.1.55), encoded by kdsA [Gmet_1277]. Rhea 14054, 14053; KEGG R03254; MetaNetX MNXR141202.
- H2O + 3-Deoxy-D-manno-octulosonate 8-phosphate -> 3-Deoxy-D-manno-2-octulosonate + Phosphate in the cytosol. 3-deoxy-manno-octulosonate-8-phosphatase (EC 3.1.3.45), encoded by kdsC [Gmet_1279]. Rhea 11501, 11503; MetaNetX MNXR141191.
- CTP + 3-Deoxy-D-manno-2-octulosonate -> CMP-3-deoxy-D-manno-octulosonate + Diphosphate in the cytosol. 3-deoxy-manno-octulosonate cytidylyltransferase (EC 2.7.7.38), encoded by kdsB [Gmet_1275]. Rhea 23449, 23448; MetaNetX MNXR100932.
- Sedoheptulose 7-phosphate <-> D-Glycero-D-manno-heptose 7-phosphate in the cytosol. Sedoheptulose 7-phosphate isomerase (EC 5.3.1.28), encoded by gmhA [Gmet_0920]. KEGG R05645, R09768; MetaNetX MNXR139387.
- ATP + D-Glycero-D-manno-heptose 7-phosphate -> ADP + D-Glycero-D-manno-heptose 1,7-bisphosphate + H+ in the cytosol. D-glycero-D-manno-heptose 7-phosphate kinase, encoded by hldE [Gmet_0922]. MetaNetX MNXR143147.
- D-Glycero-D-manno-heptose 1,7-bisphosphate + H2O -> D-Glycero-D-manno-heptose 1-phosphate + Phosphate in the cytosol. D-glycero-D-manno-heptose 1,7-bisphosphate phosphatase, encoded by gmhB [Gmet_0923]. MetaNetX MNXR100380.
- ATP + D-Glycero-D-manno-heptose 1-phosphate + H+ -> ADP-D-glycero-D-manno-heptose + Diphosphate in the cytosol. D-glycero-D-manno-hepose 1-phosphate adenyltransferase (EC 2.7.7.70), encoded by hldE [Gmet_0922]. Rhea 27468, 27466; KEGG R05644; MetaNetX MNXR100378.
- ADP-D-glycero-D-manno-heptose -> ADP-L-glycero-D-manno-heptose in the cytosol. ADP-D-glycero-D-manno-heptose epimerase (EC 5.1.3.20), no gene assigned. Rhea 17579, 17578; KEGG R05176; MetaNetX MNXR95551.
- NAD+ + UDP-N-acetyl-D-glucosamine <-> H+ + NADH + UDP-2-acetamido-2-deoxy-alpha-D-ribo-hexopyranos-3-ulose in the cytosol. UDP-N-acetylglucosamine 3-dehydrogenase, NAD-dependent, encoded by gnnA [Gmet_2352]. MetaNetX MNXR105018.

Subsystem: Lipopolysaccharide Biosynthesis / Recycling